Heme
Mus musculus, Comparative Toxicogenomics Database, MeSH D006418

Heme metabolite results in increased expression of mRNA:
- Adra1a, Asb1, Bcar3, Blvra, Ccl2, Ccl6, Cd2, Cnot9, Cops5, Cxcl2, Dusp14, Eno2, Ereg, F10, Fabp3, Gipc1, Gpr176, Gprc5a, Gpt, H2-T23, Hk3, Hmox1, Il1a, Il20, Il7r, Irf4, Mtmr10, Or5af2, Pcsk2, Plekhm1, Plekho1, Plk2, Plxna2, Ppie, Pstpip2, Rab33a, Rbm39, Rbx1, Rhebl1, Rps6ka2, Slamf7, Srp9, Stard4, Taf7, Tollip, Tuba4a, Ube2l3 (PMID 19191707)

Heme metabolite results in decreased expression of mRNA:
- Alas2, Arhgap31, Asxl2, Bok, Camk2b, Camk2g, Csf2, Dner, Dusp2, Eif2s3x, Esrra, Fos, Gfod1, H2-Ab1, H2-Q1, Hectd3, Il1rl1, Irf3, Mre11a, Ms4a6b, Or14j9, Pars2, Pdgfb, Pgap2, Phlda1, Pja2, Pomt1, Rab3a, Rpap1, Setdb1, Smarcb1, Smc4, Tnfsf13b, Ube2r2, Wfikkn2, Yeats2 (PMID 19191707)

Heme results in increased expression of mRNA:
- Il6, Tnf (PMID 36115635)
- Abcb6 (PMID 17006453)
- Hmox1 (PMID 7538129)

Heme binds to protein:
- Ly96, Tlr4 (PMID 36115635)
- Hpx (PMID 19039664)
- Ngb (PMID 16684569)

Heme results in increased expression of protein:
- Il6, Tnf (PMID 36115635)
- Abcb6 (PMID 17006453)

Heme results in increased phosphorylation of protein:
- Mapk1, Mapk3, Mapk8 (PMID 36115635)

Heme results in decreased localization of protein:
- Nfkbia (PMID 36115635)

Heme results in increased localization of protein:
- Rela (PMID 36115635)

Interactions in context:
- [Heme binds to HPX protein] inhibits the reaction [Triethylenephosphoramide results in increased expression of CCS protein] (PMID 19039664)
- [Heme binds to HPX protein] which results in increased degradation of CCS protein (PMID 19039664)
- lactacystin inhibits the reaction [[Heme binds to HPX protein] which results in increased degradation of CCS protein] (PMID 19039664)
- Copper deficiency inhibits the reaction [[Heme binds to HPX protein] which results in increased expression of HMOX1 protein] (PMID 19039664)
- [Heme binds to HPX protein] which results in increased expression of HMOX1 protein (PMID 19039664)
- HMOX1 enhancer affects the reaction [Heme results in increased expression of HMOX1 mRNA] (PMID 7538129, 7538129)
- HMOX1 protein results in increased metabolism of Heme (PMID 22859313)
- Triethylenephosphoramide inhibits the reaction [Copper deficiency inhibits the reaction [[Heme binds to HPX protein] which results in increased expression of HMOX1 protein]] (PMID 19039664)
- bathocuproine sulfonate inhibits the reaction [[Heme co-treated with HPX protein] affects the localization of MTF1 protein] (PMID 11213479)
- Copper inhibits the reaction [Heme binds to HPX protein] (PMID 19039664)
- [Heme co-treated with HPX protein] affects the activity of MT1 promoter (PMID 11213479)
- [Heme co-treated with HPX protein] affects the localization of MTF1 protein (PMID 11213479)
- LY96 protein promotes the reaction [Heme results in increased expression of IL6 mRNA] (PMID 36115635)
- LY96 protein promotes the reaction [Heme results in increased expression of IL6 protein] (PMID 36115635)
- ethyl 6-(N-(2-chloro-4-fluorophenyl)sulfamoyl)cyclohex-1-ene-1-carboxylate inhibits the reaction [Heme promotes the reaction [TLR4 protein binds to LY96 protein]] (PMID 36115635)
- Heme promotes the reaction [TLR4 protein binds to LY96 protein] (PMID 36115635)
- LY96 protein promotes the reaction [Heme results in decreased localization of NFKBIA protein] (PMID 36115635)
- LY96 protein promotes the reaction [Heme results in increased expression of TNF mRNA] (PMID 36115635)
- LY96 protein promotes the reaction [Heme results in increased expression of TNF protein] (PMID 36115635)
- LY96 protein promotes the reaction [Heme results in increased localization of RELA protein] (PMID 36115635)
- LY96 protein promotes the reaction [Heme results in increased phosphorylation of MAPK1 protein] (PMID 36115635)
- LY96 protein promotes the reaction [Heme results in increased phosphorylation of MAPK3 protein] (PMID 36115635)
- LY96 protein promotes the reaction [Heme results in increased phosphorylation of MAPK8 protein] (PMID 36115635)
- ethyl 6-(N-(2-chloro-4-fluorophenyl)sulfamoyl)cyclohex-1-ene-1-carboxylate inhibits the reaction [Heme promotes the reaction [TLR4 protein binds to MYD88 protein]] (PMID 36115635)
- Heme promotes the reaction [TLR4 protein binds to MYD88 protein] (PMID 36115635)
- Carbon Dioxide binds to [Heme binds to NGB protein] (PMID 16684569)
